A human gene variant entry

Variations
* mutations; OmimVar: 300502

Networks
* Citrate cycle and pyruvate metabolism (nt06031)

Diseases
* Pyruvate dehydrogenase E1-alpha deficiency (H01997)

Name of this variant: PDHA1 deficiency
KEGG variant 5160v1, Homo sapiens
Type: Loss of function
Gene: PDHA1  pyruvate dehydrogenase E1 subunit alpha 1

References
* Endo H et al. Defective gene in lactic acidosis: abnormal pyruvate dehydrogenase E1 alpha-subunit caused by a frame shift. Am J Hum Genet 44:358-64 (1989) PMID:2537010
